Trehalose biosynthesis in Mycobacterium sp. (strain KMS)

Class: Glycan biosynthesis

Member: Trehalose-6-phosphate synthase, gene otsA (Mkms_4697), UniProt A1UM30, EC 2.4.1.15, 2.4.1.347
  ADP-alpha-D-glucose + D-glucose 6-phosphate = alpha,alpha-trehalose 6-phosphate + ADP + H(+) [RHEA:53880]
  CDP-alpha-D-glucose + D-glucose 6-phosphate = alpha,alpha-trehalose 6-phosphate + CDP + H(+) [RHEA:53884]
  GDP-alpha-D-glucose + D-glucose 6-phosphate = alpha,alpha-trehalose 6-phosphate + GDP + H(+) [RHEA:14605]
  TDP-alpha-D-glucose + D-glucose 6-phosphate = 5-methyl-UDP + alpha,alpha-trehalose 6-phosphate + H(+) [RHEA:53888]
  D-glucose 6-phosphate + UDP-alpha-D-glucose = alpha,alpha-trehalose 6-phosphate + UDP + H(+) [RHEA:18889]
  Evidence for the pathway: by similarity
